agaroheptaose (cpd23885) in ModelSEED biochemistry

formula C42H66O33, charge 0, mass 1098.0; SMILES OC[C@H]1O[C@@H](O[C@H]2[C@H]3OC[C@@H]2O[C@@H](O[C@H]2[C@@H](O)[C@@H](CO)O[C@@H](O[C@H]4[C@H]5OC[C@@H]4O[C@@H](O[C@H]4[C@@H](O)[C@@H](CO)O[C@@H](O[C@H]6[C@H]7OC[C@@H]6O[C@@H](O[C@@H]6[C@@H](O)[C@H](O)O[C@H](CO)[C@@H]6O)[C@H]7O)[C@@H]4O)[C@H]5O)[C@@H]2O)[C@H]3O)[C@H](O)[C@@H](O)[C@H]1O; InChIKey FDJBFZNASCYAIJ-MGMSNSSYSA-N

MetaCyc CPD-13450

Formed in:
- H2O [inside] + ATP [inside] + agaroheptaose [outside] => ADP [inside] + Phosphate [inside] + H+ [inside] + agaroheptaose [inside] (rxn18539, EC 3.6.3.18)